MNXR186264: reaction in the MetaNetX namespace

Reaction: 3-oxododecanoate (MNXM3172) + ACP (MNXM740696) = 3-oxododecanoyl-acp (MNXM728599) + H2O (WATER)
Not balanced or not checked.

The same reaction in each source database:
- ModelSEED rxn45372: H2O + 3-oxododecanoyl-acp = H+ + 3-Oxododecanoate + ACP
